Organism: Escherichia coli K-12
Assembly: Heteroduodecamer

Components:
1. FAD (CHEBI:16238)
2. heme (CHEBI:30413), 1 copy
3. tetra-mu3-sulfido-tetrairon(0) (CHEBI:33725), 1 copy
4. di-mu-sulfido-diiron(0) (CHEBI:33739), 1 copy
5. quinone (CHEBI:36141), 1 copy
6. tri-mu-sulfido-mu3-sulfido-triiron(0) (CHEBI:47402), 1 copy
7. succinate salt (CHEBI:51381), 3 copies
8. sdhB (Succinate dehydrogenase iron-sulfur subunit, UniProt P07014), 3 copies
9. sdhA (Succinate dehydrogenase flavoprotein subunit, UniProt P0AC41), 3 copies
10. sdhD (Succinate dehydrogenase hydrophobic membrane anchor subunit, UniProt P0AC44), 3 copies
11. sdhC (Succinate dehydrogenase cytochrome b556 subunit, UniProt P69054), 3 copies

EC: 1.3.5.1
PDB structures: 2wdv, 2ws3, 2wu5, 2wu2, 2acz, 2wdq, 1nek, 2wdr, 2wp9, 7JZ2, 6WU6
EMDB maps: EMD-22528, EMD-21906
Evidence: physical interaction evidence used in manual assertion (ECO:0000353); intact:EBI-6395668
References: PMID 12560550

Complex: Respiratory chain complex II
Complex Portal accession: CPX-1931
Also called: SQR; Succinate-quinone oxidoreductase; 4 succinate dehydrogenase; Succinate dehydrogenase (ubiquinone); Respiratory chain complex II; Complex II; Succinate:ubiquinone oxidoreductase; CII; Fumarate reductase complex; Menaquinol: fumarate oxidoreductase; Succinic dehydrogenase

Key enzyme linking the Krebs cycle with the respiratory chain in aerobic respiration: Catalyzes the oxidation of succinate to fumarate and the reduction of quinone to quinol. Electrons flow from the FAD-bound succinate through the Fe-S clusters to a b556 heme. Electrons ultimately reduce quinone to quinol in the membrane bound part of the enzyme. Under most conditions the electrons are used to reduce oxygen, allowing ATP synthesis. Member of the Complex II family. The functionally inverse complex found in anaerobic respiration is the QFR complex (CPX-1967).

Properties: Trimeric tetramer: SDH is composed of a FAD-containing catalytic subunit dhsa, a Fe-S cluster-containing electron transfer subunit dhsb and the heme-binding subunits dhsc and dhsd. Succinate binds to the dhsa-bound FAD cofactor and quinone binds to the interface of dhsb-dhsc-dhsd situated in the plasma membrane. Dhsa and dhsb comprise the cytoplasmic, soluble subunits of the complex, whereas dhsc and dhsd make up the hydrophobic, trans-membrane subunits.

Gene Ontology: membrane (GO:0016020); succinate dehydrogenase (ubiquinone) activity (GO:0008177); electron transfer activity (GO:0009055); respiratory chain complex II (succinate dehydrogenase) (GO:0045273); aerobic electron transport chain (GO:0019646)